Regulon: ykkC-yxkD regulon
Species: Mycobacterium flavescens PYR-GCK
Database: RegPrecise 3
Biological process: Multidrug resistance
Regulator family: RF00442
Regulog: ykkC-yxkD - Mycobacteriaceae
Regulator type: RNA regulatory element
Size: 1 genes in 1 operons
Method: comparative genomics reconstruction; positions are relative to the first gene's start codon

Regulated operons:
- COG4402. Element: TGTGGGGCGCGTCTA... at -151 (score 59). Genes: COG4402 (Mflv_0093): Putative sodium-solute symporter.
